Curated chemical-gene interactions, Comparative Toxicogenomics Database
Organism: Mus musculus

The compound results in increased expression of mRNA:
- Igf1, Mtor, Pik3r1, Prkaa2 (PMID 36822333)

Interactions in context:
- the compound binds to and results in increased activity of ADRB2 protein (PMID 20061444)
- Budesonide inhibits the reaction [[TNF protein co-treated with IL1B protein] results in decreased susceptibility to the compound] (PMID 20061444)
- [TNF protein co-treated with IL1B protein] results in decreased susceptibility to the compound (PMID 20061444)

Effects on cell and tissue processes:
- the compound results in decreased apoptotic process, in Eosinophils (PMID 15618457)
- 11-fluoro-7-(14,14,15,15-pentafluoro-6-methyl-10-thia-6-azapentadecyl)estra-1,3-5(10)-triene-3,17-diol inhibits the reaction [the compound affects myotube differentiation], in Muscle Cells, Cell Line (PMID 36822333)
- Dexamethasone inhibits the reaction [the compound affects myotube differentiation], in Muscle Cells, Cell Line (PMID 36822333)
- Flutamide inhibits the reaction [the compound affects myotube differentiation], in Muscle Cells, Cell Line (PMID 36822333)
- the compound affects myotube differentiation, in Muscle Cells, Cell Line (PMID 36822333)
- [the compound co-treated with Albuterol] affects myotube differentiation, in Muscle Cells, Cell Line (PMID 36822333)
- ICI 118551 inhibits the reaction [the compound affects myotube differentiation], in Muscle Cells, Cell Line (PMID 36822333)

Compound: Formoterol Fumarate (MeSH D000068759)
